Reaction: cetoleic acid [side 1] = cetoleic acid [side 2]
Mass and charge balanced. Transport between compartments.

The same reaction in each source database:
- BiGG: 11Z-Docosenoic Acid [model boundary] = 11Z-Docosenoic Acid [extracellular]
- BiGG: 11Z-Docosenoic Acid [cytosol] = 11Z-Docosenoic Acid [extracellular]
- VMH: Cetoleic acid [extracellular] => Cetoleic acid [cytosol]
- VMH: Cetoleic acid [lysosome] => Cetoleic acid [cytosol]

Names: EX M01582; HMR 0322

Source identifiers: BiGG EX_M01582_e, BiGG HMR_0322, VMH HMR_0322, VMH HMR_9765
MetaNetX MNXR156611
